Scnn1b (MGI:MGI:104696)
Organism: Mus musculus
Type: Gene Ontology causal activity model

Annotated activities:
- Scnn1b has WW domain binding [physical interaction: PMID 10212229]
- Scnn1b has WW domain binding; input Nedd4 [physical interaction: PMID 10212229]
- Scnn1b acts causally upstream of or within sodium ion transport [genetic interaction: PMID 17715136]
- Scnn1b has not ligand-gated calcium channel activity [author statement supported by traceable reference: PMID 38123150]
- Scnn1b has protein binding; input Nedd4 [physical interaction: PMID 17544362]
- Scnn1b has protein binding; input Nedd4l [physical interaction: PMID 17544362]
- Scnn1b has sodium channel activity [genetic interaction: PMID 17715136]
Other statements:
- Scnn1b (contributes to sodium channel activity) [direct assay: PMID 16941024]
- Scnn1b (located in external side of plasma membrane) [direct assay: PMID 17715136]
- Scnn1b (located in membrane) [direct assay: PMID 10409305]
- Scnn1b (located in membrane) [direct assay: PMID 17715136]
- Scnn1b (part of sodium channel complex) [genetic interaction: PMID 17715136]